Data on one enzyme class from the literature (BRENDA) (part 2 of 3)

Sanchez, M.; Alvarez, M.A.; Balana, R.; Garrido-Pertierra, A. Properties and functions of two succinic-semialdehyde dehydrogenases from Pseudomonas putida (1988), Biochim. Biophys. Acta, 953, 249-257.
Organisms: Pseudomonas putida
Reaction and mechanism: succinate semialdehyde + NAD(P)+ + H2O = succinate + NAD(P)H + H+ (mechanism is sequential, consistent with rapid-equilibrium ordered bi-bi system and a steady-state ordered bi-bi system)
Substrates and products: succinate semialdehyde + NAD+ + H2O -> succinate + NADH + H+; succinate semialdehyde + NADP+ + H2O -> succinate + NADPH + H+ (at 9% of the rate with NAD+)
Cofactors: NAD+; NADP+ (at 9% of the rate with NAD+)
Activators (+): 2-mercaptoethanol; dithiothreitol
Inhibitors (-): not inhibitory: succinate, pyruvate; NADPH
KM: 0.0073 mM for succinate semialdehyde (pH 8.0, 30°C); 0.107 mM for NAD+ (pH 8.0, 30°C)
Specific activity: 40.7 µmol/min/mg (pH 8.0, 30°C)
Expression: induction by growth on 4-hydroxyphenylacetate
Subunits: dimer (2 * 53000, SDS-PAGE)
Molecular weight: 53000 Da (2 * 53000, SDS-PAGE); 100000 Da (gel filtration)

Jang, E.H.; Lim, J.E.; Chi, Y.M.; Lee, K.S. Crystallization and preliminary X-ray crystallographic studies of succinic semialdehyde dehydrogenase from Streptococcus pyogenes (2012), Acta Crystallogr. Sect. F, 68, 288-291.
Organisms: Streptococcus pyogenes
Natural substrates and products: succinate semialdehyde + NAD+ + H2O -> succinate + NADH + H+; succinate semialdehyde + NADP+ + H2O -> succinate + NADPH + H+
Cofactors: NAD+; NADP+
Subunits: homodimer (2 * 52000, SDS-PAGE)
Molecular weight: 52000 Da (2 * 52000, SDS-PAGE)
Crystal structure: apoenzyme and in complex with NAD+, hanging drop vapor diffusion method, using 0.1 M MES monohydrate pH 5.8-6.1 and 18-23% (w/v) polyethylene glycol 4000
Cloning: expressed in Escherichia coli BL21 (DE3) cells

de Carvalho, L.P.; Ling, Y.; Shen, C.; Warren, J.D.; Rhee, K.Y. On the chemical mechanism of succinic semialdehyde dehydrogenase (GabD1) from Mycobacterium tuberculosis (2011), Arch. Biochem. Biophys., 509, 90-99.
Organisms: Mycobacterium tuberculosis
Natural substrates and products: other aldehydes, such as formaldehyde, acetaldehyde and glutaraldehyde, are very poor substrates; succinate semialdehyde + NAD+ + H2O -> succinate + NADH + H+; succinate semialdehyde + NADP+ + H2O -> succinate + NADPH + H+
Cofactors: NAD+ (long incubations lead to a modest utilization of NAD+ as substrate); NADP+ (although long incubations lead to a modest utilization of NAD+ as substrate, NADP+ is the preferred substrate)
Metals and ions: Ca2+; Co2+; Mg2+ (100% activity at 10 mM Mg2+. With Mg2+ there is a 4fold decrease in the Km value for succinate semialdehyde and a 6fold decrease in the Km value for NADP+); Mn2+; not activated by Cd2+ and Zn2+; Ni2+
Inhibitors (-): the enzyme is not influenced by 5 mM EDTA; succinate semialdehyde
Ki: 0.0628 mM for succinate semialdehyde (in the absence of Mg2+, at pH 7.5 and 37°C)
KM: 0.003 mM for succinate semialdehyde (with NADP+ as cosubstrate, in the presence of 10 mM Mg2+, at pH 7.5 and 37°C); 0.0092 mM for NAD+ (in the presence of 10 mM Mg2+, at pH 7.5 and 37°C); 0.0133 mM for succinate semialdehyde (with NADP+ as cosubstrate, in the absence of Mg2+, at pH 7.5 and 37°C); 0.0613 mM for NADP+ (in the absence of Mg2+, at pH 7.5 and 37°C)
kcat: 1.3 s-1 for NADP+ (in the absence of Mg2+, at pH 7.5 and 37°C); 1.9 s-1 for succinate semialdehyde (with NADP+ as cosubstrate, in the absence of Mg2+, at pH 7.5 and 37°C); 2.7 s-1 for NAD+ (in the presence of 10 mM Mg2+, at pH 7.5 and 37°C); 4.7 s-1 for succinate semialdehyde (with NADP+ as cosubstrate, in the presence of 10 mM Mg2+, at pH 7.5 and 37°C)
kcat/KM: 140 mM-1 s-1 for succinate semialdehyde (with NADP+ as cosubstrate, in the absence of Mg2+, at pH 7.5 and 37°C); 210 mM-1 s-1 for NADP+ (in the absence of Mg2+, at pH 7.5 and 37°C); 290 mM-1 s-1 for NAD+ (in the presence of 10 mM Mg2+, at pH 7.5 and 37°C); 1600 mM-1 s-1 for succinate semialdehyde (with NADP+ as cosubstrate, in the presence of 10 mM Mg2+, at pH 7.5 and 37°C)
pH range: 5.5-10 (the enzyme cannot be assayed below pH 5.5, due to precipitation and loss of activity)
Oxidation stability: there is no significant loss of catalytic activity, after up to 40 min of incubation of isoform GabD1 with 1 mM H2O2 at pH 7.4
Purification: Ni-NTA resin column chromatography

Ito, F.; Chishiki, H.; Fushinobu, S.; Wakagi, T. Archaeal aldehyde dehydrogenase ST0064 from Sulfolobus tokodaii, a paralog of non-phosphorylating glyceraldehyde-3-phosphate dehydrogenase, is a succinate semialdehyde dehydrogenase (2013), Biosci. Biotechnol. Biochem., 77, 1344-1348.
Organisms: Sulfurisphaera tokodaii, Sulfurisphaera tokodaii 7
Substrates and products: neither propionaldehyde nor phthalaldehyde seves as substrate [Sulfurisphaera tokodaii, Sulfurisphaera tokodaii 7]; succinate semialdehyde + NAD+ + H2O -> succinate + NADH + 2 H+ [Sulfurisphaera tokodaii, Sulfurisphaera tokodaii 7]; succinate semialdehyde + NADP+ + H2O -> succinate + NADPH + 2 H+ [Sulfurisphaera tokodaii, Sulfurisphaera tokodaii 7]
Cofactors: NAD+ (kcat/Km-value is comparable for succinate semialdehyde with NADP+ and for succinate semialdehyde with NAD+) [Sulfurisphaera tokodaii]; NADP+ (kcat/Km-value is comparable for succinate semialdehyde with NADP+ and for succinate semialdehyde with NAD+) [Sulfurisphaera tokodaii]
Inhibitors (-): coenzyme A (1 mM, 15% inhibition) [Sulfurisphaera tokodaii]
KM: 0.002 mM for succinate semialdehyde (pH 8.0, 60°C, cosubstrate: NAD+) [Sulfurisphaera tokodaii]; 0.0029 mM for succinate semialdehyde (pH 8.0, 60°C, cosubstrate: NADP+) [Sulfurisphaera tokodaii]; 0.043 mM for NADP+ (pH 8.0, 60°C) [Sulfurisphaera tokodaii]; 3.3 mM for NAD+ (pH 8.0, 60°C) [Sulfurisphaera tokodaii]
kcat: 27.6 s-1 for NADP+ (pH 8.0, 60°C) [Sulfurisphaera tokodaii]; 29.4 s-1 for succinate semialdehyde (pH 8.0, 40°C, cosubstrate: NAD+) [Sulfurisphaera tokodaii]; 30 s-1 for succinate semialdehyde (pH 8.0, 40°C, cosubstrate: NADP+) [Sulfurisphaera tokodaii]; 51.2 s-1 for NAD+ (pH 8.0, 60°C) [Sulfurisphaera tokodaii]
kcat/KM: 15.5 mM-1 s-1 for NAD+ (pH 8.0, 60°C) [Sulfurisphaera tokodaii]; 643 mM-1 s-1 for NADP+ (pH 8.0, 60°C) [Sulfurisphaera tokodaii]; 10300 mM-1 s-1 for succinate semialdehyde (pH 8.0, 60°C, cosubstrate: NADP+) [Sulfurisphaera tokodaii]; 14700 mM-1 s-1 for succinate semialdehyde (pH 8.0, 60°C, cosubstrate: NAD+) [Sulfurisphaera tokodaii]
Variants: S434A (kinetic data show no significant difference from wild-type enzyme) [Sulfurisphaera tokodaii]; S434D (kinetic data show no significant difference from wild-type enzyme) [Sulfurisphaera tokodaii]; S434E (kinetic data show no significant difference from wild-type enzyme) [Sulfurisphaera tokodaii]
Subunits: tetramer (4 * 52000, SDS-PAGE) [Sulfurisphaera tokodaii]
Molecular weight: 52000 Da (4 * 52000, SDS-PAGE) [Sulfurisphaera tokodaii]; 180000 Da (gel filtration) [Sulfurisphaera tokodaii]
pH optimum: 7 [Sulfurisphaera tokodaii]
Temperature optimum: 90 °C [Sulfurisphaera tokodaii]
Cloning: expression in Escherichia coli [Sulfurisphaera tokodaii]

Zheng, H.; Beliavsky, A.; Tchigvintsev, A.; Brunzelle, J.S.; Brown, G.; Flick, R.; Evdokimova, E.; Wawrzak, Z.; Mahadevan, R.; Anderson, W.F.; Savchenko, A.; Yakunin, A.F. Structure and activity of the NAD(P)+-dependent succinate semialdehyde dehydrogenase YneI from Salmonella typhimurium (2013), Proteins, 81, 1031-1041.
Organisms: Salmonella enterica subsp. enterica serovar Typhimurium
Natural substrates and products: 2-naphthaldehyde + NAD+ + H2O -> 2-naphthoate + NADH + H+ (low dehydrogenase activity); 2-naphthaldehyde + NADP+ + H2O -> 2-naphthoate + NADPH + H+ (low dehydrogenase activity); decanal + NAD+ + H2O -> decanoate + NADH + H+ (low dehydrogenase activity); decanal + NADP+ + H2O -> decanoate + NADPH + H+ (low dehydrogenase activity); the enzyme shows no detectable activity with hexanal or benzaldehyde; succinate semialdehyde + NAD+ + H2O -> succinate + NADH + H+; succinate semialdehyde + NADP+ + H2O -> succinate + NADPH + H+
Cofactors: NAD+ (the enzyme can use both NAD+ and NADP+ although affinity to NAD+ is 10times higher); NADP+ (the enzyme can use both NAD+ and NADP+ although affinity to NAD+ is 10times higher)
Activators (+): dithiothreitol (the enzyme is stimulated (up to 40%) by the addition of dithiothreitol (0.1-0.2 mM))
Inhibitors (-): succinate semialdehyde (substrate inhibition at concentrations higher than 0.1 mM)
KM: 0.022 mM for succinate semialdehyde (mutant enzyme R428A, with NAD+ as cosubstrate, in 50 mM HEPES (pH 8.0), at 37°C); 0.027 mM for succinate semialdehyde (wild type enzyme, with NAD+ as cosubstrate, in 50 mM HEPES (pH 8.0), at 37°C); 0.043 mM for NAD+ (wild type enzyme, in 50 mM HEPES (pH 8.0), at 37°C); 0.047 mM for succinate semialdehyde (wild type enzyme, with NADP+ as cosubstrate, in 50 mM HEPES (pH 8.0), at 37°C); 0.12 mM for succinate semialdehyde (mutant enzyme F138A, with NAD+ as cosubstrate, in 50 mM HEPES (pH 8.0), at 37°C); 0.14 mM for succinate semialdehyde (mutant enzyme E442A, with NAD+ as cosubstrate, in 50 mM HEPES (pH 8.0), at 37°C); 0.15 mM for NAD+ (mutant enzyme N193A, in 50 mM HEPES (pH 8.0), at 37°C); 0.22 mM for succinate semialdehyde (mutant enzyme S425A, with NAD+ as cosubstrate, in 50 mM HEPES (pH 8.0), at 37°C); 0.23 mM for succinate semialdehyde (mutant enzyme D426A, with NAD+ as cosubstrate, in 50 mM HEPES (pH 8.0), at 37°C); 0.482 mM for NADP+ (wild type enzyme, in 50 mM HEPES (pH 8.0), at 37°C); 0.77 mM for succinate semialdehyde (mutant enzyme W141A, with NAD+ as cosubstrate, in 50 mM HEPES (pH 8.0), at 37°C); 2.4 mM for NADP+ (mutant enzyme N193A, in 50 mM HEPES (pH 8.0), at 37°C); 2.49 mM for succinate semialdehyde (mutant enzyme R145A, with NAD+ as cosubstrate, in 50 mM HEPES (pH 8.0), at 37°C); 2.6 mM for succinate semialdehyde (mutant enzyme K92A, with NAD+ as cosubstrate, in 50 mM HEPES (pH 8.0), at 37°C); 10 mM for NAD+ (mutant enzyme K160A, in 50 mM HEPES (pH 8.0), at 37°C); 11 mM for NAD+ (mutant enzyme K160E, in 50 mM HEPES (pH 8.0), at 37°C); 26 mM for NADP+ (mutant enzyme K160A, in 50 mM HEPES (pH 8.0), at 37°C); 27 mM for NADP+ (mutant enzyme K160E, in 50 mM HEPES (pH 8.0), at 37°C)
kcat: 0.3 s-1 for succinate semialdehyde (mutant enzyme D426A, with NAD+ as cosubstrate, in 50 mM HEPES (pH 8.0), at 37°C); 2-8 s-1 for succinate semialdehyde (mutant enzyme R428A, with NAD+ as cosubstrate, in 50 mM HEPES (pH 8.0), at 37°C); 2.1 s-1 for NADP+ (mutant enzyme K160E, in 50 mM HEPES (pH 8.0), at 37°C); 2.6 s-1 for NADP+ (mutant enzyme K160A, in 50 mM HEPES (pH 8.0), at 37°C); 14 s-1 for NAD+ (mutant enzyme N193A, in 50 mM HEPES (pH 8.0), at 37°C); 21 s-1 for NADP+ (mutant enzyme N193A, in 50 mM HEPES (pH 8.0), at 37°C); 26 s-1 for succinate semialdehyde (mutant enzyme F138A, with NAD+ as cosubstrate, in 50 mM HEPES (pH 8.0), at 37°C); 38 s-1 for NAD+ (wild type enzyme, in 50 mM HEPES (pH 8.0), at 37°C); 39 s-1 for NAD+ (mutant enzyme K160A, in 50 mM HEPES (pH 8.0), at 37°C); 45 s-1 for succinate semialdehyde (mutant enzyme R145A, with NAD+ as cosubstrate, in 50 mM HEPES (pH 8.0), at 37°C); 46 s-1 for NADP+ (wild type enzyme, in 50 mM HEPES (pH 8.0), at 37°C); 55 s-1 for succinate semialdehyde (wild type enzyme, with NAD+ as cosubstrate, in 50 mM HEPES (pH 8.0), at 37°C); 66 s-1 for succinate semialdehyde (mutant enzyme W141A, with NAD+ as cosubstrate, in 50 mM HEPES (pH 8.0), at 37°C); 68 s-1 for succinate semialdehyde (mutant enzyme S425A, with NAD+ as cosubstrate, in 50 mM HEPES (pH 8.0), at 37°C); 73 s-1 for succinate semialdehyde (mutant enzyme K92A, with NAD+ as cosubstrate, in 50 mM HEPES (pH 8.0), at 37°C); 80 s-1 for NAD+ (mutant enzyme K160E, in 50 mM HEPES (pH 8.0), at 37°C); 83 s-1 for succinate semialdehyde (wild type enzyme, with NADP+ as cosubstrate, in 50 mM HEPES (pH 8.0), at 37°C); 164 s-1 for succinate semialdehyde (mutant enzyme E442A, with NAD+ as cosubstrate, in 50 mM HEPES (pH 8.0), at 37°C)
kcat/KM: 0.077 mM-1 s-1 for NADP+ (mutant enzyme K160E, in 50 mM HEPES (pH 8.0), at 37°C); 0.1 mM-1 s-1 for NADP+ (mutant enzyme K160A, in 50 mM HEPES (pH 8.0), at 37°C); 3.8 mM-1 s-1 for NAD+ (mutant enzyme K160A, in 50 mM HEPES (pH 8.0), at 37°C); 7.3 mM-1 s-1 for NAD+ (mutant enzyme K160E, in 50 mM HEPES (pH 8.0), at 37°C); 8.6 mM-1 s-1 for NADP+ (mutant enzyme N193A, in 50 mM HEPES (pH 8.0), at 37°C); 18 mM-1 s-1 for succinate semialdehyde (mutant enzyme R145A, with NAD+ as cosubstrate, in 50 mM HEPES (pH 8.0), at 37°C); 28 mM-1 s-1 for succinate semialdehyde (mutant enzyme K92A, with NAD+ as cosubstrate, in 50 mM HEPES (pH 8.0), at 37°C); 86 mM-1 s-1 for succinate semialdehyde (mutant enzyme W141A, with NAD+ as cosubstrate, in 50 mM HEPES (pH 8.0), at 37°C); 95 mM-1 s-1 for NADP+ (wild type enzyme, in 50 mM HEPES (pH 8.0), at 37°C); 97 mM-1 s-1 for NAD+ (mutant enzyme N193A, in 50 mM HEPES (pH 8.0), at 37°C); 110 mM-1 s-1 for succinate semialdehyde (mutant enzyme E442A, with NAD+ as cosubstrate, in 50 mM HEPES (pH 8.0), at 37°C); 130 mM-1 s-1 for succinate semialdehyde (mutant enzyme D426A, with NAD+ as cosubstrate, in 50 mM HEPES (pH 8.0), at 37°C); 130 mM-1 s-1 for succinate semialdehyde (mutant enzyme R428A, with NAD+ as cosubstrate, in 50 mM HEPES (pH 8.0), at 37°C); 180 mM-1 s-1 for succinate semialdehyde (wild type enzyme, with NADP+ as cosubstrate, in 50 mM HEPES (pH 8.0), at 37°C); 200 mM-1 s-1 for succinate semialdehyde (wild type enzyme, with NAD+ as cosubstrate, in 50 mM HEPES (pH 8.0), at 37°C); 210 mM-1 s-1 for succinate semialdehyde (mutant enzyme F138A, with NAD+ as cosubstrate, in 50 mM HEPES (pH 8.0), at 37°C); 310 mM-1 s-1 for succinate semialdehyde (mutant enzyme S425A, with NAD+ as cosubstrate, in 50 mM HEPES (pH 8.0), at 37°C); 880 mM-1 s-1 for NAD+ (wild type enzyme, in 50 mM HEPES (pH 8.0), at 37°C)
Variants: D426A (the mutant shows reduced catalytic efficiency compared to the wild type enzyme); E442A (the mutant shows reduced catalytic efficiency compared to the wild type enzyme); F138A (the mutant shows reduced catalytic efficiency compared to the wild type enzyme); K160A (the mutant shows reduced catalytic efficiency compared to the wild type enzyme); K160E (the mutant shows reduced catalytic efficiency compared to the wild type enzyme); K92A (the mutant shows reduced catalytic efficiency compared to the wild type enzyme); N193A (the mutant shows reduced catalytic efficiency compared to the wild type enzyme); R145A (the mutant shows reduced catalytic efficiency compared to the wild type enzyme); R428A (the mutant shows reduced catalytic efficiency compared to the wild type enzyme); S425A (the mutant shows reduced catalytic efficiency compared to the wild type enzyme); W141A (the mutant shows reduced catalytic efficiency compared to the wild type enzyme)
Subunits: homodimer (2 * 49000 , predicted from amino acid sequence)
Molecular weight: 49000 Da (2 * 49000 , predicted from amino acid sequence); 84000 Da (gel filtration)
pH optimum: 7.5-9
Crystal structure: apo-form and in complex with NAD+, hanging drop vapor diffusion method, using 2 M sodium formate and 0.1 M sodium acetate (pH 4.6), at 22°C
Cloning: expressed in Escherichia coli BL21 cells
Purification: Ni-NTA resin column chromatography and Superdex 75 gel filtration

Park, S.A.; Park, Y.S.; Lee, K.S. Kinetic characterization and molecular modeling of NAD(P)(+)-dependent succinic semialdehyde dehydrogenase from Bacillus subtilis as an ortholog YneI (2014), J. Microbiol. Biotechnol., 24, 954-958.
Organisms: Bacillus subtilis, Bacillus subtilis 168
Substrates and products: succinate semialdehyde + NAD+ + H2O -> succinate + NADH + 2 H+ [Bacillus subtilis, Bacillus subtilis 168]; succinate semialdehyde + NADP+ + H2O -> succinate + NADPH + 2 H+ [Bacillus subtilis, Bacillus subtilis 168]
Cofactors: NAD+ (similar values of the catalytic efficiency (kcat/Km) with both NAD+ and NADP+ as cofactors) [Bacillus subtilis]; NADP+ (similar values of the catalytic efficiency (kcat/Km) with both NAD+ and NADP+ as cofactors) [Bacillus subtilis]
Inhibitors (-): Succinic semialdehyde (complete uncompetitive substrate inhibition) [Bacillus subtilis]
KM: 0.21 mM for NAD+ (pH not specified in the publication, 30°C) [Bacillus subtilis]; 0.39 mM for NADP+ (pH not specified in the publication, 30°C) [Bacillus subtilis]; 10.36 mM for succinate semialdehyde (cofactor NAD+, pH not specified in the publication, 30°C) [Bacillus subtilis]; 20.5 mM for succinate semialdehyde (cofactor NADP+, pH not specified in the publication, 30°C) [Bacillus subtilis]
kcat: 5.26 s-1 for NAD+ (pH not specified in the publication, 30°C) [Bacillus subtilis]; 5.61 s-1 for succinate semialdehyde (cofactor NAD+, pH not specified in the publication, 30°C) [Bacillus subtilis]; 7.24 s-1 for succinate semialdehyde (cofactor NADP+, pH not specified in the publication, 30°C) [Bacillus subtilis]; 9.93 s-1 for NADP+ (pH not specified in the publication, 30°C) [Bacillus subtilis]
kcat/KM: 0.36 mM-1 s-1 for succinate semialdehyde (cofactor NADP+, pH not specified in the publication, 30°C) [Bacillus subtilis]; 0.6 mM-1 s-1 for succinate semialdehyde (cofactor NAD+, pH not specified in the publication, 30°C) [Bacillus subtilis]; 25.1 mM-1 s-1 for NAD+ (pH not specified in the publication, 30°C) [Bacillus subtilis]; 25.4 mM-1 s-1 for NADP+ (pH not specified in the publication, 30°C) [Bacillus subtilis]
Cloning: expression in Escherichia coli [Bacillus subtilis]

Zheng, H.; Beliavsky, A.; Tchigvintsev, A.; Brunzelle, J.; Brown, G.; Flick, R.; Evdokimova, E.; Wawrzak, Z.; Mahadevan, R.; Anderson, W.; Savchenko, A.; Yakunin, A. Structure and activity of the NAD(P)+-dependent succinate semialdehyde dehydrogenase YneI from Salmonella typhimurium (2013), Proteins Struct. Funct. Bioinform., 81, 1031-1041.
Organisms: Salmonella enterica subsp. enterica serovar Typhimurium, Salmonella enterica subsp. enterica serovar Typhimurium ATCC 700720
Substrates and products: succinate semialdehyde + NAD+ + H2O -> succinate + NADH + 2 H+ [Salmonella enterica subsp. enterica serovar Typhimurium, Salmonella enterica subsp. enterica serovar Typhimurium ATCC 700720]; succinate semialdehyde + NADP+ + H2O -> succinate + NADPH + 2 H+ [Salmonella enterica subsp. enterica serovar Typhimurium, Salmonella enterica subsp. enterica serovar Typhimurium ATCC 700720]
Cofactors: NAD+ (affinity to NAD+ is 10 times higher than to NADP+) [Salmonella enterica subsp. enterica serovar Typhimurium]; NADP+ (affinity to NAD+ is 10 times higher than to NADP+) [Salmonella enterica subsp. enterica serovar Typhimurium]
Inhibitors (-): Succinic semialdehyde (substrate inhibition above 0.1 mM) [Salmonella enterica subsp. enterica serovar Typhimurium]
KM: 0.022 mM for succinate semialdehyde (mutant R428A , cofactor NAD+, pH 8.0, 37°C) [Salmonella enterica subsp. enterica serovar Typhimurium]; 0.027 mM for succinate semialdehyde (wild-type, cofactor NAD+, pH 8.0, 37°C) [Salmonella enterica subsp. enterica serovar Typhimurium]; 0.043 mM for NAD+ (wild-type, pH 8.0, 37°C) [Salmonella enterica subsp. enterica serovar Typhimurium]; 0.047 mM for succinate semialdehyde (wild-type, cofactor NADP+, pH 8.0, 37°C) [Salmonella enterica subsp. enterica serovar Typhimurium]; 0.12 mM for succinate semialdehyde (mutant F138A , cofactor NAD+, pH 8.0, 37°C) [Salmonella enterica subsp. enterica serovar Typhimurium]; 0.14 mM for succinate semialdehyde (mutant E442A, cofactor NAD+, pH 8.0, 37°C) [Salmonella enterica subsp. enterica serovar Typhimurium]; 0.15 mM for NAD+ (mutant N193A, pH 8.0, 37°C) [Salmonella enterica subsp. enterica serovar Typhimurium]; 0.22 mM for succinate semialdehyde (mutant S425A , cofactor NAD+, pH 8.0, 37°C) [Salmonella enterica subsp. enterica serovar Typhimurium]; 0.23 mM for succinate semialdehyde (mutant D426A , cofactor NAD+, pH 8.0, 37°C) [Salmonella enterica subsp. enterica serovar Typhimurium]; 0.48 mM for NAD+ (wild-type, pH 8.0, 37°C) [Salmonella enterica subsp. enterica serovar Typhimurium]; 0.77 mM for succinate semialdehyde (mutant W141A , cofactor NAD+, pH 8.0, 37°C) [Salmonella enterica subsp. enterica serovar Typhimurium]; 2.4 mM for NADP+ (mutant N193A, pH 8.0, 37°C) [Salmonella enterica subsp. enterica serovar Typhimurium]; 2.49 mM for succinate semialdehyde (mutant R145A , cofactor NAD+, pH 8.0, 37°C) [Salmonella enterica subsp. enterica serovar Typhimurium]; 2.6 mM for succinate semialdehyde (mutant K92A, cofactor NAD+, pH 8.0, 37°C) [Salmonella enterica subsp. enterica serovar Typhimurium]; 10 mM for NAD+ (mutant K160A , pH 8.0, 37°C) [Salmonella enterica subsp. enterica serovar Typhimurium]; 11 mM for NAD+ (mutant K160E , pH 8.0, 37°C) [Salmonella enterica subsp. enterica serovar Typhimurium]; 26 mM for NADP+ (mutant K160A , pH 8.0, 37°C) [Salmonella enterica subsp. enterica serovar Typhimurium]; 27 mM for NADP+ (mutant K160E , pH 8.0, 37°C) [Salmonella enterica subsp. enterica serovar Typhimurium]
kcat: 0.3 s-1 for succinate semialdehyde (mutant D426A , cofactor NAD+, pH 8.0, 37°C) [Salmonella enterica subsp. enterica serovar Typhimurium]; 2-8 s-1 for succinate semialdehyde (mutant R428A , cofactor NAD+, pH 8.0, 37°C) [Salmonella enterica subsp. enterica serovar Typhimurium]; 2.1 s-1 for NADP+ (mutant K160E , pH 8.0, 37°C) [Salmonella enterica subsp. enterica serovar Typhimurium]; 2.6 s-1 for NADP+ (mutant K160A , pH 8.0, 37°C) [Salmonella enterica subsp. enterica serovar Typhimurium]; 14 s-1 for NAD+ (mutant N193A, pH 8.0, 37°C) [Salmonella enterica subsp. enterica serovar Typhimurium]; 21 s-1 for NADP+ (mutant N193A, pH 8.0, 37°C) [Salmonella enterica subsp. enterica serovar Typhimurium]; 26 s-1 for succinate semialdehyde (mutant F138A , cofactor NAD+, pH 8.0, 37°C) [Salmonella enterica subsp. enterica serovar Typhimurium]; 38 s-1 for NAD+ (wild-type, pH 8.0, 37°C) [Salmonella enterica subsp. enterica serovar Typhimurium]; 39 s-1 for NAD+ (mutant K160A , pH 8.0, 37°C) [Salmonella enterica subsp. enterica serovar Typhimurium]; 45 s-1 for succinate semialdehyde (mutant R145A , cofactor NAD+, pH 8.0, 37°C) [Salmonella enterica subsp. enterica serovar Typhimurium]; 46 s-1 for NAD+ (wild-type, pH 8.0, 37°C) [Salmonella enterica subsp. enterica serovar Typhimurium]; 55 s-1 for succinate semialdehyde (wild-type, cofactor NAD+, pH 8.0, 37°C) [Salmonella enterica subsp. enterica serovar Typhimurium]; 66 s-1 for succinate semialdehyde (mutant W141A , cofactor NAD+, pH 8.0, 37°C) [Salmonella enterica subsp. enterica serovar Typhimurium]; 68 s-1 for succinate semialdehyde (mutant S425A , cofactor NAD+, pH 8.0, 37°C) [Salmonella enterica subsp. enterica serovar Typhimurium]; 73 s-1 for succinate semialdehyde (mutant K92A, cofactor NAD+, pH 8.0, 37°C) [Salmonella enterica subsp. enterica serovar Typhimurium]; 80 s-1 for NAD+ (mutant K160E , pH 8.0, 37°C) [Salmonella enterica subsp. enterica serovar Typhimurium]; 83 s-1 for succinate semialdehyde (wild-type, cofactor NADP+, pH 8.0, 37°C) [Salmonella enterica subsp. enterica serovar Typhimurium]; 164 s-1 for succinate semialdehyde (mutant E442A, cofactor NAD+, pH 8.0, 37°C) [Salmonella enterica subsp. enterica serovar Typhimurium]
kcat/KM: 0.1 mM-1 s-1 for NADP+ (mutant K160A , pH 8.0, 37°C) [Salmonella enterica subsp. enterica serovar Typhimurium]; 0.77 mM-1 s-1 for NADP+ (mutant K160E , pH 8.0, 37°C) [Salmonella enterica subsp. enterica serovar Typhimurium]; 1.3 mM-1 s-1 for succinate semialdehyde (mutant D426A , cofactor NAD+, pH 8.0, 37°C) [Salmonella enterica subsp. enterica serovar Typhimurium]; 3.8 mM-1 s-1 for NAD+ (mutant K160A , pH 8.0, 37°C) [Salmonella enterica subsp. enterica serovar Typhimurium]; 7.3 mM-1 s-1 for NAD+ (mutant K160E , pH 8.0, 37°C) [Salmonella enterica subsp. enterica serovar Typhimurium]; 8.6 mM-1 s-1 for NADP+ (mutant N193A, pH 8.0, 37°C) [Salmonella enterica subsp. enterica serovar Typhimurium]; 18 mM-1 s-1 for succinate semialdehyde (mutant R145A , cofactor NAD+, pH 8.0, 37°C) [Salmonella enterica subsp. enterica serovar Typhimurium]; 28 mM-1 s-1 for succinate semialdehyde (mutant K92A, cofactor NAD+, pH 8.0, 37°C) [Salmonella enterica subsp. enterica serovar Typhimurium]; 86 mM-1 s-1 for succinate semialdehyde (mutant W141A , cofactor NAD+, pH 8.0, 37°C) [Salmonella enterica subsp. enterica serovar Typhimurium]; 95 mM-1 s-1 for NAD+ (wild-type, pH 8.0, 37°C) [Salmonella enterica subsp. enterica serovar Typhimurium]; 97 mM-1 s-1 for NAD+ (mutant N193A, pH 8.0, 37°C) [Salmonella enterica subsp. enterica serovar Typhimurium]; 210 mM-1 s-1 for succinate semialdehyde (mutant F138A , cofactor NAD+, pH 8.0, 37°C) [Salmonella enterica subsp. enterica serovar Typhimurium]; 310 mM-1 s-1 for succinate semialdehyde (mutant S425A , cofactor NAD+, pH 8.0, 37°C) [Salmonella enterica subsp. enterica serovar Typhimurium]; 880 mM-1 s-1 for NAD+ (wild-type, pH 8.0, 37°C) [Salmonella enterica subsp. enterica serovar Typhimurium]; 1100 mM-1 s-1 for succinate semialdehyde (mutant E442A, cofactor NAD+, pH 8.0, 37°C) [Salmonella enterica subsp. enterica serovar Typhimurium]; 1300 mM-1 s-1 for succinate semialdehyde (mutant R428A , cofactor NAD+, pH 8.0, 37°C) [Salmonella enterica subsp. enterica serovar Typhimurium]; 1800 mM-1 s-1 for succinate semialdehyde (wild-type, cofactor NADP+, pH 8.0, 37°C) [Salmonella enterica subsp. enterica serovar Typhimurium]; 2000 mM-1 s-1 for succinate semialdehyde (wild-type, cofactor NAD+, pH 8.0, 37°C) [Salmonella enterica subsp. enterica serovar Typhimurium]
Variants: D426A (strong decrease in activity) [Salmonella enterica subsp. enterica serovar Typhimurium]; E442A (strong decrease in activity) [Salmonella enterica subsp. enterica serovar Typhimurium]; F138A (decrease in activity) [Salmonella enterica subsp. enterica serovar Typhimurium]; K160A (Lys160 contributes to the enzyme preference to NAD+, strong decrease in activity) [Salmonella enterica subsp. enterica serovar Typhimurium]; K160E (Lys160 contributes to the enzyme preference to NAD+, strong decrease in activity) [Salmonella enterica subsp. enterica serovar Typhimurium]; K92A (strong decrease in activity) [Salmonella enterica subsp. enterica serovar Typhimurium]; N193A (strong decrease in activity) [Salmonella enterica subsp. enterica serovar Typhimurium]; R145A (strong decrease in activity) [Salmonella enterica subsp. enterica serovar Typhimurium]; R428A (activity similar to wild-type) [Salmonella enterica subsp. enterica serovar Typhimurium]; S425A (decrease in activity) [Salmonella enterica subsp. enterica serovar Typhimurium]; W141A (strong decrease in activity) [Salmonella enterica subsp. enterica serovar Typhimurium]
Crystal structure: structures of apoenzyme and in complex with NAD+, to 1.85 and 1.9 A resolution. Two domain protein with the active site located in the interdomain interface. The NAD+ molecule is bound in the long channel with its nicotinamide ring positioned close to the side chain of the catalytic Cys268 [Salmonella enterica subsp. enterica serovar Typhimurium]

Park, S.A.; Park, Y.S.; Lee, K.S. Kinetic characterization and molecular modeling of NAD(P)+-dependent succinic semialdehyde dehydrogenase from Bacillus subtilis as an ortholog YneI (2014), J. Microbiol. Biotechnol., 24, 954-958 .
Organisms: Bacillus subtilis, Bacillus subtilis 168
Natural substrates and products: succinate semialdehyde + NAD+ + H2O -> succinate + NADH + 2 H+ [Bacillus subtilis, Bacillus subtilis 168]; succinate semialdehyde + NADP+ + H2O -> succinate + NADPH + 2 H+ [Bacillus subtilis, Bacillus subtilis 168]
Cofactors: NAD(P)+-dependent succinic semialdehyde dehydrogenase, BsSSADH shows similar values of the catalytic efficiency (kcat/Km) in both NAD+ and NADP+ as cofactors. The affinity of enzyme BsSSADH to NAD+ is approximately 2fold higher than that to NADP+, but the values of kcat are almost 2fold higher in the presence of NADP+ than NAD+ [Bacillus subtilis]; NAD+ [Bacillus subtilis]; NADP+ [Bacillus subtilis]
Inhibitors (-): succinate semialdehyde (enzyme BsSSADH shows the substrate inhibition phenomenon in the presence of both NAD+ and NADP+ as cofactors at the concentration of succinate semialdehyde higher than 0.05 and 0.02 mM, respectively) [Bacillus subtilis]
Ki: 28.3 mM for succinate semialdehyde (pH and temperature not specified in the publication, in presence of NADP+) [Bacillus subtilis]; 470.6 mM for succinate semialdehyde (pH and temperature not specified in the publication, in presence of NAD+) [Bacillus subtilis]
KM: Michaelis-Menten kinetics [Bacillus subtilis]; 0.21 mM for NAD+ (pH and temperature not specified in the publication) [Bacillus subtilis]; 0.39 mM for NADP+ (pH and temperature not specified in the publication) [Bacillus subtilis]; 10.36 mM for succinate semialdehyde (pH and temperature not specified in the publication, in presence of NAD+) [Bacillus subtilis]; 20.5 mM for succinate semialdehyde (pH and temperature not specified in the publication, in presence of NADP+) [Bacillus subtilis]
kcat: 5.26 s-1 for NAD+ (pH and temperature not specified in the publication) [Bacillus subtilis]; 5.61 s-1 for succinate semialdehyde (pH and temperature not specified in the publication, in presence of NAD+) [Bacillus subtilis]; 7.24 s-1 for succinate semialdehyde (pH and temperature not specified in the publication, in presence of NADP+) [Bacillus subtilis]; 9.93 s-1 for NADP+ (pH and temperature not specified in the publication) [Bacillus subtilis]
kcat/KM: 0.362 mM-1 s-1 for succinate semialdehyde (pH and temperature not specified in the publication, in presence of NADP+) [Bacillus subtilis]; 0.598 mM-1 s-1 for succinate semialdehyde (pH and temperature not specified in the publication, in presence of NAD+) [Bacillus subtilis]; 25.1 mM-1 s-1 for NAD+ (pH and temperature not specified in the publication) [Bacillus subtilis]; 25.4 mM-1 s-1 for NADP+ (pH and temperature not specified in the publication) [Bacillus subtilis]
Function: metabolism (succinic semialdehyde dehydrogenase (SSADH) catalyzes the oxidation of succinic semialdehyde (SSA) into succinic acid in the final step of gamma-aminobutyric acid degradation) [Bacillus subtilis]
Subunits: structure modeling [Bacillus subtilis]
Cloning: recombinant overexpression of His-tagged enzyme in Escherichia coli strain BL21(DE3)pLysS [Bacillus subtilis]
Purification: recombinant His-tagged enzyme from Escherichia coli strain BL21(DE3)pLysS by nickel affinity chromatography and gel filtration [Bacillus subtilis]

Jang, E.H.; Park, S.A.; Chi, Y.M.; Lee, K.S. Kinetic and structural characterization for cofactor preference of succinic semialdehyde dehydrogenase from Streptococcus pyogenes (2014), Mol. Cells, 37, 719-726 .
Organisms: Streptococcus pyogenes
Natural substrates and products: succinate semialdehyde + NADP+ + H2O -> succinate + NADPH + 2 H+
Substrates and products: succinate semialdehyde + NAD+ + H2O -> succinate + NADH + 2 H+
Cofactors: NAD+; NADP+ (SpSSADH prefers NADP+ over NAD+ as a hydride acceptor, structural basis of the cofactor preference of SpSSADH, overview. Residues Ser158 and Tyr188 in SpSSADH participate in the stabilization of the 2'-phosphate group of adenine-side ribose in NADP+)
KM: Michaelis-Menten kinetics, kinetic analysis; 0.1 mM for NADP+ (recombinant His6-tagged enzyme, pH 7.0, 30°C); 0.23 mM for NAD+ (recombinant His6-tagged enzyme, pH 7.0, 30°C)
kcat: 1.94 s-1 for NAD+ (recombinant His6-tagged enzyme, pH 7.0, 30°C); 7.2 s-1 for NADP+ (recombinant His6-tagged enzyme, pH 7.0, 30°C)
kcat/KM: 9.7 mM-1 s-1 for NAD+ (recombinant His6-tagged enzyme, pH 7.0, 30°C); 72 mM-1 s-1 for NADP+ (recombinant His6-tagged enzyme, pH 7.0, 30°C)
Function: metabolism (succinic semialdehyde dehydrogenase (SSADH) catalyzes the oxidation of succinic semialdehyde to succinic acid in the final step of GABA catabolism)
Subunits: homodimer (enzyme SpSSADH shows a dimeric conformation, containing a single cysteine residue in the catalytic loop of each subunit)
pH optimum: 7 (assay at)
Temperature optimum: 30 °C (assay at)
Crystal structure: purified recombinant SpSSADH in apo-form and in a binary complex with NADP+, hanging drop vapor diffusion method, for the apoform crystals: mixing 0.001 ml of protein solution with 0.001 ml of reservoir solution containing 0.1 M MES monohydrate, pH 5.8-6.1, and 18-23% w/v PEG 4000, and equilibration over 0.5 ml reservoir solution, for the binary complex crystals: mixing of protein solution with NADP+ in a 1:10 molar ratio with reservoir solution containing 0.1 M sodium acetate trihydrate, pH 4.6, and 2 M ammonium sulfate, 22°C, X-ray diffraction structure determination and analysis at 1.6 A and 2.1 A resolutions, respectively, molecular replacement method using the structure of Escherichia coli SSADH, PDB ID 3JZ4, as search model
Cloning: gene ssadh, recombinant expression of N-terminally His6-tagged enzyme in Escherichia coli strain BL21(DE3)
Purification: recombinant N-terminally His6-tagged enzyme from Escherichia coli strain BL21(DE3) by nickel affinity chromatography and gel filtration

Enzyme: EC 1.2.1.16: succinate-semialdehyde dehydrogenase [NAD(P)+].
Jang 2012, Names used: NAD+/NADP+-dependent SSADH; SSADH; succinic semialdehyde dehydrogenase
de Carvalho 2011, Names used: GabD1 (isoform); succinic semialdehyde dehydrogenase
Ito 2013, Protein: ST0064 (Q976X5) [Sulfurisphaera tokodaii, Sulfurisphaera tokodaii 7]
Ito 2013, Names used: ST0064 [Sulfurisphaera tokodaii]
Zheng 2013a, Protein: yneI (Q8ZPI3)
Zheng 2013a, Names used: NAD(P)+-dependent succinate semialdehyde dehydrogenase; SSADH; YneI
Park 2014a, Protein: gabD (P94428) [Bacillus subtilis, Bacillus subtilis 168]
Park 2014a, Names used: SSADH [Bacillus subtilis]
Zheng 2013b, Protein: yneI (Q8ZPI3) [Salmonella enterica subsp. enterica serovar Typhimurium, Salmonella enterica subsp. enterica serovar Typhimurium ATCC 700720]
Zheng 2013b, Names used: YneI [Salmonella enterica subsp. enterica serovar Typhimurium]
Park 2014b, Names used: BsSSADH [Bacillus subtilis]; NAD(P)+-dependent succinic semialdehyde dehydrogenase [Bacillus subtilis]; SSADH [Bacillus subtilis]
Jang 2014, Protein: A0A0J9X1M8
Jang 2014, Names used: SpSSADH; SSADH; succinic semialdehyde dehydrogenase